ROS are associated with the generation of CIN
Mechanisms and consequences of aneuploidy and chromosome instability in the aging brain. Grasiella A. Andriani, et al. Mech Ageing Dev. ;161(Pt A):19-36. PMC5490080, F3

ROS are associated with the generation of CIN. (For interpretation of the references to color in this figure legend, the reader is referred to the web version of this article.) ROS can interfere with multiple aspects of the mitotic pathway leading to changes in ploidy (green box). ROS can also induce oxidative post-translational modifications (OPTMs) of proteins important for mitosis and/or cytokinesis, which can result in protein unfolding and malfunction. Thus, oxidative damage to mitotic components could affect their proper activity, leading to abnormal mitosis and CIN. Proteins of the cytoskeleton, molecular motors, kinetochore and centrosomal proteins are found oxidized in a context of oxidative stress (yellow box). It remains to be determined if components of the SAC signaling or the chromosome passenger complex (CPC) are also prone to OPTMs.

Automatic matches of the figure's words to Mus musculus gene names (unchecked): Nusap1, Cenpf, Ckap5
